# GJC1
Organism: Homo sapiens
Identifier: P36383
Protein name: Gap junction gamma-1 protein

Regulation collected from pathway and interaction resources:
TJP1 (Tight junction protein 1) acts on GJC1 [ELM, HPRD, PDZBase; PMID 11557048, 21965684, 12064590, 11313345]
GJC1 (Gap junction gamma-1 protein) acts on GJC1 [Baccin2019, CellChatDB, CellPhoneDB; PMID 12126230, 15094344, 32532966]
GJA3 (Gap junction alpha-3 protein) acts on GJC1 [CellChatDB, CellPhoneDB; PMID 15094344, 32532966]
AR (Androgen receptor) regulates transcription of GJC1 [HTRIdb; PMID 20610535]

Intercellular roles and location: cell surface, cell surface ligand, gap junction, intracellular, ion channel, plasma membrane, transmembrane, transporter